Phosphatidylethanolamine biosynthesis in Chromobacterium violaceum (strain ATCC 12472 / DSM 30191 / JCM 1249 / CCUG 213 / NBRC 12614 / NCIMB 9131 / NCTC 9757 / MK)

Class: Phospholipid metabolism

Sub-pathway: phosphatidylethanolamine from CDP-diacylglycerol
Step 2 of 2: Phosphatidylserine decarboxylase proenzyme, gene psd (CV_0591), UniProt Q7P0H6, EC 4.1.1.65
  a 1,2-diacyl-sn-glycero-3-phospho-L-serine + H(+) = a 1,2-diacyl-sn-glycero-3-phosphoethanolamine + CO2 [RHEA:20828]
  Cofactors: pyruvate
  Location: Cell membrane; Peripheral membrane protein
  Function: Catalyzes the formation of phosphatidylethanolamine (PtdEtn) from phosphatidylserine (PtdSer).
  Evidence for the pathway: by sequence model
